Organism: Mus musculus
Source: CORUM
Purification: pull down;  anti bait coimmunoprecipitation
Reference: PMID 8657141

Subunits (2):
- E2f1 (E2F transcription factor 1): Transcription factor E2F1
- Sp1 (trans-acting transcription factor 1): Transcription factor Sp1

Complex: SP1-E2F1 complex
Functions: positive regulation of transcription, DNA-templated
